Ligand: tersolisib
Type: synthetic organic

Targets:
- phosphatidylinositol-4,5-bisphosphate 3-kinase catalytic subunit alpha [PIK3CA] (inhibitor, inhibition; pKd 8.3; human; PMID 37623743)
- phosphatidylinositol-4,5-bisphosphate 3-kinase catalytic subunit alpha [PIK3CA] (inhibitor, inhibition; pKd 7.2; human; PMID 37623743)